Caption: The SARS-CoV-2 life cycle in the host cell. After attachment to its receptor, the virus enters the cytosol through the endosomal pathway. The next step in the coronavirus lifecycle entails the translation of the virion’s replicase gene from genomic RNA (gRNA), which forms two co-terminal polyproteins, pp1a and pp1ab. These proteins produce various non-structural proteins (nsps) following the proteolysis processes. Approximately all nsps merge into the Replicase-Transcriptase Complex (RTC) to render a region suitable for RNA synthesis and are unanimously responsible for replication and transcription of subgenomic RNA (sgRNA). The sgRNAs act as mRNAs for the structural as well as accessory genes that are located downstream of polyprotein replicase. Both gRNAs and sgRNAs are produced via ribosomal frameshifting that generates intermediate RNAs by discontinues transcription. Upon replication and synthesis of the (+) sgRNA, the viral structural proteins, including S, E, and M, are translated into the endoplasmic reticulum (ER), and pass through the secretory cycle into the endoplasmic Reticulum-Golgi intermediate compartment (ERGIC). Subsequently, the virus genome, covered by N protein, buds inside the ERGIS membrane, which is composed of other viral structural proteins. After assembly, the particles are transported to the cell exterior via vesicles and released by exocytosis
Paper: The Inclusive Review on SARS-CoV-2 Biology, Epidemiology, Diagnosis, and Potential Management Options. Arezoo Beig Parikhani, et al. Curr Microbiol. 2021 Feb 27 :1-16. PMC7913045, F4
Pathway figure: SARS-CoV-2 life cycle in the host cell
